Reaction: CMP + Phosphatidylethanolamine (18:1(9Z)/18:1(9Z)) = CDP-ethanolamine + 1,2-Diacyl-sn-glycerol (1,2-di-(9Z)-octadecenoyl, 18:1(9Z)/18:1(9Z))
Not balanced or not checked.

The same reaction in each source database:
- BiGG: CMP C9H12N3O8P + H+ + Phosphatidylethanolamine (18:1(9Z)/18:1(9Z)) = CDPethanolamine C11H19N4O11P2 + 1,2-Diacyl-sn-glycerol (1,2-di-(9Z)-octadecenoyl, 18:1(9Z)/18:1(9Z))

Names: CDP-ethanolamine: diacylglycerol ethanolamine phosphotransferase (18:1(9Z)/18:1(9Z))

Source identifiers: BiGG ETHAPT1819Z1819Z
MetaNetX MNXR97972
